Participants:
- 2 x reduced [nitric oxide reductase rubredoxin domain]: GENERIC:10305; reactive part Fe(2+) (CHEBI:29033)
- NAD(+) [NAD(1−)]: CHEBI:57540; formula C21H26N7O14P2, charge -1; SMILES NC(=O)c1ccc[n+]([C@@H]2O[C@H](COP(=O)([O-])OP(=O)([O-])OC[C@H]3O[C@@H](n4cnc5c(N)ncnc54)[C@H](O)[C@@H]3O)[C@@H](O)[C@H]2O)c1
- H(+) [hydron]: CHEBI:15378; formula H, charge 1; SMILES [H+]
- 2 x oxidized [nitric oxide reductase rubredoxin domain]: GENERIC:10304; reactive part Fe(3+) (CHEBI:29034)
- NADH [NADH(2−)]: CHEBI:57945; formula C21H27N7O14P2, charge -2; SMILES NC(=O)C1=CN([C@@H]2O[C@H](COP(=O)([O-])OP(=O)([O-])OC[C@H]3O[C@@H](n4cnc5c(N)ncnc54)[C@H](O)[C@@H]3O)[C@@H](O)[C@H]2O)C=CC1
Reaction SMILES (left to right): [Fe+2].[Fe+2].NC(=O)C1=CC=C[N+]([C@@H]2O[C@H](COP(=O)([O-])OP(=O)([O-])OC[C@H]3O[C@@H](N4C=NC5=C4N=CN=C5N)[C@H](O)[C@@H]3O)[C@@H](O)[C@H]2O)=C1.[H+]>>[Fe+3].[Fe+3].NC(=O)C1=CN([C@@H]2O[C@H](COP(=O)([O-])OP(=O)([O-])OC[C@H]3O[C@@H](N4C=NC5=C4N=CN=C5N)[C@H](O)[C@@H]3O)[C@@H](O)[C@H]2O)C=CC1
Status: approved, chemically balanced.

Enzymes curated in Swiss-Prot (55 proteins, 55 organisms):
- Aeromonas hydrophila subsp. hydrophila (strain ATCC 7966 / DSM 30187 / BCRC 13018 / CCUG 14551 / JCM 1027 / KCTC 2358 / NCIMB 9240 / NCTC 8049): norW, Nitric oxide reductase FlRd-NAD(+) reductase (A0KEJ2; by sequence model)
- Aeromonas salmonicida (strain A449): norW, Nitric oxide reductase FlRd-NAD(+) reductase (A4STH3; by sequence model)
- Aliivibrio fischeri (strain ATCC 700601 / ES114) (Vibrio fischeri): norW, Nitric oxide reductase FlRd-NAD(+) reductase (Q5E3X0; by sequence model)
- Aliivibrio fischeri (strain MJ11) (Vibrio fischeri): norW, Nitric oxide reductase FlRd-NAD(+) reductase (B5FG80; by sequence model)
- Citrobacter koseri (strain ATCC BAA-895 / CDC 4225-83 / SGSC4696): norW, Nitric oxide reductase FlRd-NAD(+) reductase (A8ANR8; by sequence model)
- Enterobacter sp. (strain 638): norW, Nitric oxide reductase FlRd-NAD(+) reductase (A4WDR7; by sequence model)
- Escherichia coli (strain 55989 / EAEC): norW, Nitric oxide reductase FlRd-NAD(+) reductase (B7LEC2; by sequence model)
- Escherichia coli (strain ATCC 8739 / DSM 1576 / NBRC 3972 / NCIMB 8545 / WDCM 00012 / Crooks): norW, Nitric oxide reductase FlRd-NAD(+) reductase (B1IUW8; by sequence model)
- Escherichia coli (strain K12 / DH10B): norW, Nitric oxide reductase FlRd-NAD(+) reductase (B1XCN8)
- Escherichia coli (strain K12 / MC4100 / BW2952): norW, Nitric oxide reductase FlRd-NAD(+) reductase (C4ZYV6; by sequence model)
- Escherichia coli (strain K12): norW, Nitric oxide reductase FlRd-NAD(+) reductase (P37596)
- Escherichia coli (strain SE11): norW, Nitric oxide reductase FlRd-NAD(+) reductase (B6I697; by sequence model)
- Escherichia coli (strain SMS-3-5 / SECEC): norW, Nitric oxide reductase FlRd-NAD(+) reductase (B1LQ29; by sequence model)
- Escherichia coli (strain UTI89 / UPEC): norW, Nitric oxide reductase FlRd-NAD(+) reductase (Q1R7Y9; by sequence model)
- Escherichia coli O127:H6 (strain E2348/69 / EPEC): norW, Nitric oxide reductase FlRd-NAD(+) reductase (B7UHC3; by sequence model)
- Escherichia coli O139:H28 (strain E24377A / ETEC): norW, Nitric oxide reductase FlRd-NAD(+) reductase (A7ZQE0; by sequence model)
- Escherichia coli O157:H7: norW, Nitric oxide reductase FlRd-NAD(+) reductase (Q8X850; by sequence model)
- Escherichia coli O157:H7 (strain EC4115 / EHEC): norW, Nitric oxide reductase FlRd-NAD(+) reductase (B5Z372; by sequence model)
- Escherichia coli O17:K52:H18 (strain UMN026 / ExPEC): norW, Nitric oxide reductase FlRd-NAD(+) reductase (B7N6U1; by sequence model)
- Escherichia coli O1:K1 / APEC: norW, Nitric oxide reductase FlRd-NAD(+) reductase (A1AEQ1; by sequence model)
- Escherichia coli O45:K1 (strain S88 / ExPEC): norW, Nitric oxide reductase FlRd-NAD(+) reductase (B7MKI0; by sequence model)
- Escherichia coli O6:H1 (strain CFT073 / ATCC 700928 / UPEC): norW, Nitric oxide reductase FlRd-NAD(+) reductase (Q8FEN4; by sequence model)
- Escherichia coli O6:K15:H31 (strain 536 / UPEC): norW, Nitric oxide reductase FlRd-NAD(+) reductase (Q0TEG9; by sequence model)
- Escherichia coli O7:K1 (strain IAI39 / ExPEC): norW, Nitric oxide reductase FlRd-NAD(+) reductase (B7NSJ1; by sequence model)
- Escherichia coli O8 (strain IAI1): norW, Nitric oxide reductase FlRd-NAD(+) reductase (B7M9E8; by sequence model)
- Escherichia coli O81 (strain ED1a): norW, Nitric oxide reductase FlRd-NAD(+) reductase (B7MYL1; by sequence model)
- Escherichia coli O9:H4 (strain HS): norW, Nitric oxide reductase FlRd-NAD(+) reductase (A8A3I8; by sequence model)
- Escherichia fergusonii (strain ATCC 35469 / DSM 13698 / CCUG 18766 / IAM 14443 / JCM 21226 / LMG 7866 / NBRC 102419 / NCTC 12128 / CDC 0568-73): norW, Nitric oxide reductase FlRd-NAD(+) reductase (B7LW23; by sequence model)
- Klebsiella pneumoniae subsp. pneumoniae (strain ATCC 700721 / MGH 78578): norW, Nitric oxide reductase FlRd-NAD(+) reductase (A6TCX6; by sequence model)
- Klebsiella variicola (strain 342) (Klebsiella pneumoniae): norW, Nitric oxide reductase FlRd-NAD(+) reductase (B5XVA0; by sequence model)
- Pectobacterium atrosepticum (strain SCRI 1043 / ATCC BAA-672) (Erwinia carotovora subsp. atroseptica): norW, Nitric oxide reductase FlRd-NAD(+) reductase (Q6D8S1; by sequence model)
- Salmonella agona (strain SL483): norW, Nitric oxide reductase FlRd-NAD(+) reductase (B5F365; by sequence model)
- Salmonella arizonae (strain ATCC BAA-731 / CDC346-86 / RSK2980): norW, Nitric oxide reductase FlRd-NAD(+) reductase (A9MFX5; by sequence model)
- Salmonella choleraesuis (strain SC-B67): norW, Nitric oxide reductase FlRd-NAD(+) reductase (Q57KT2; by sequence model)
- Salmonella dublin (strain CT_02021853): norW, Nitric oxide reductase FlRd-NAD(+) reductase (B5FSZ2; by sequence model)
- Salmonella enteritidis PT4 (strain P125109): norW, Nitric oxide reductase FlRd-NAD(+) reductase (B5QV90; by sequence model)
- Salmonella gallinarum (strain 287/91 / NCTC 13346): norW, Nitric oxide reductase FlRd-NAD(+) reductase (B5RDG6; by sequence model)
- Salmonella heidelberg (strain SL476): norW, Nitric oxide reductase FlRd-NAD(+) reductase (B4TF25; by sequence model)
- Salmonella newport (strain SL254): norW, Nitric oxide reductase FlRd-NAD(+) reductase (B4T3B2; by sequence model)
- Salmonella paratyphi A (strain AKU_12601): norW, Nitric oxide reductase FlRd-NAD(+) reductase (B5BEP9; by sequence model)
- Salmonella paratyphi A (strain ATCC 9150 / SARB42): norW, Nitric oxide reductase FlRd-NAD(+) reductase (Q5PF36; by sequence model)
- Salmonella paratyphi B (strain ATCC BAA-1250 / SPB7): norW, Nitric oxide reductase FlRd-NAD(+) reductase (A9N0E0; by sequence model)
- Salmonella paratyphi C (strain RKS4594): norW, Nitric oxide reductase FlRd-NAD(+) reductase (C0PWN3; by sequence model)
- Salmonella schwarzengrund (strain CVM19633): norW, Nitric oxide reductase FlRd-NAD(+) reductase (B4TT18; by sequence model)
- Salmonella typhi: norW, Nitric oxide reductase FlRd-NAD(+) reductase (Q8Z4C4; by sequence model)
- Salmonella typhimurium (strain LT2 / SGSC1412 / ATCC 700720): norW, Nitric oxide reductase FlRd-NAD(+) reductase (Q8ZMJ6; by sequence model)
- Serratia proteamaculans (strain 568): norW, Nitric oxide reductase FlRd-NAD(+) reductase (A8GG95; by sequence model)
- Shigella boydii serotype 18 (strain CDC 3083-94 / BS512): norW, Nitric oxide reductase FlRd-NAD(+) reductase (B2U036; by sequence model)
- Shigella boydii serotype 4 (strain Sb227): norW, Nitric oxide reductase FlRd-NAD(+) reductase (Q31X75)
- Shigella dysenteriae serotype 1 (strain Sd197): norW, Nitric oxide reductase FlRd-NAD(+) reductase (Q32CL7; by sequence model)
- Shigella flexneri: norW, Nitric oxide reductase FlRd-NAD(+) reductase (P59403; by sequence model)
- Shigella flexneri serotype 5b (strain 8401): norW, Nitric oxide reductase FlRd-NAD(+) reductase (Q0T1D6; by sequence model)
- Shigella sonnei (strain Ss046): norW, Nitric oxide reductase FlRd-NAD(+) reductase (Q3YYF3; by sequence model)
- Vibrio vulnificus (strain CMCP6): norW, Nitric oxide reductase FlRd-NAD(+) reductase (Q8D4F7; by sequence model)
- Vibrio vulnificus (strain YJ016): norW, Nitric oxide reductase FlRd-NAD(+) reductase (Q7MFY7; by sequence model)

Literature: PMID:11751865, PMID:12101220, PMID:12142437

These participants make up RHEA:42960: 2 reduced [nitric oxide reductase rubredoxin domain] + NAD(+) + H(+) = 2 oxidized [nitric oxide reductase rubredoxin domain] + NADH
